Organism: Coxiella burnetii (strain CbuG_Q212) (Coxiella burnetii (strain Q212))

Sub-pathway: succinate from succinyl-CoA (ligase route)
Step 1 of 1: Succinate--CoA ligase [ADP-forming] subunit beta, gene sucC (CbuG_0616), UniProt B6IZ97, EC 6.2.1.5
  succinyl-CoA + ADP + phosphate => succinate + ATP + CoA [RHEA:17661]
  succinyl-CoA + GDP + phosphate => GTP + succinate + CoA [RHEA:22120]
  Cofactors: Mg(2+)
  Evidence for the pathway: by sequence model

Pathway: tricarboxylic acid cycle (carbohydrate metabolism) in Coxiella burnetii (strain CbuG_Q212) (Coxiella burnetii (strain Q212)).
